Pathway figure: 2-TD affects the biosynthesis and metabolism of insect hormones (JH and molting hormone)
Paper: The retardant effect of 2-Tridecanone, mediated by Cytochrome P450, on the Development of Cotton bollworm, Helicoverpa armigera. Lei Zhang, et al. BMC Genomics. 2016;17:954. PMC5118896, F5

Caption: 2-TD affects the biosynthesis and metabolism of insect hormones (JH and molting hormone). Genes down-regulated following treatment with 2-TD are shown with solid blue lines, up-regulated genes are shown with solid red lines. The dashed blue and red lines indicate the down- and up-regulated products, respectively. The portion with a blue background shows the biosynthetic pathway of 20E; portions with red backgrounds show the metabolic pathways of insect hormones [, , , ]
